Pathway figure: Glucose transporters: Important regulators of endometrial cancer therapy sensitivity
Paper: Glucose transporters: Important regulators of endometrial cancer therapy sensitivity. Xing Zhang, et al. Front Oncol. 2022;12:933827. PMC9389465, F2
Candidate Homo sapiens genes, from OCR of the figure and alias matching: EGF, ABHD5, HTRA3, MTOR

Caption: PI3K/AKT/mTOR signaling pathway is associated with GLUT1 overexpression and endometrial cancer therapies. HIF-1α is implicated in both GLUT1 expression and aberrant PI3K/AKT/mTOR signaling pathway in tumor microenvironments. In addition to hypoxia, HIF-1α can be constitutively induced by oxygen-insensitive pathways, such as ubiquitination, acetylation, sumoylation, hydroxylation, and phosphorylation. These pathways jointly promote the expression of HIF-1α and further activate the downstream genes of GLUT1, including VEGF, EGF, and MMPs. 1) Radiotherapy: curcumin inhibits a site overlapping the cytochalasin B of GLUT1 and metabolism-related enzymes. OA decreases the expression of many significant factors, including GLUT1, HIF-1α, Ki67, and P53. GLUT1-siRNA interferes with the targeted gene, inhibiting the synthesis of GLUT1. ABHD 5 plays an oncogenic role in the development of EC, and its knockdown can notably suppress ECC proliferation and invasion in vivo. All of them can inhibit the PI3K/AKT/mTOR pathway and activate autophagy of endometrial cancer cells (ECCs), increasing the sensitivity to radiotherapy. 2) Chemotherapy: olaparib inhibits the activity of GLUT1 in plasma in a concentration-dependent manner. BAY-876 can suppress cell viability and decrease stemness oncogene (Nanog and c-Myc) expression of ECCs. RSV inhibits GLUT1-induced glycolysis in a PI3K/AKT/mTOR-dependent manner, enhancing the anti-endometrial cancer (anti-EC) effects of cisplatin and doxorubicin. Curcumin inhibits a site overlapping the cytochalasin B of GLUT1 and metabolism-related enzymes. Vitamin C inhibits the expression of HIF-1α and GLUT1 in ECCs. 2-DG/19FDG and disulfiram show notably antiproliferative and anti-angiogenesis effects by downregulating the level of GLUT1. Targeting HtrA3 can enhance the cytotoxic effect of chemotherapy via the X-linked inhibitor of apoptosis protein cleavage. 3) Hormonal therapy: GLUT1 participates in regulating PR of ECCs in a PI3K/AKT/mTOR pathway-dependent manner. Flavones, phloretin, and metformin can greatly increase the sensitivity of hormonal therapy in EC by strengthening PR transcriptional activity. This figure was drawn by Figdraw (www.figdraw.com). GLUT1, glucose transporter 1; HIF-1α, hypoxia-inducible factor-1α; VEGF, vascular and epidermal growth factor; EGF, epidermal growth factor; MMPs, matrix metalloproteinases; OA, oleanolic acid; siRNA, small interfering RNA; ABHD 5, abhydrolase domain containing 5; RSV, resveratrol; DG, deoxyglucose; PR, progesterone receptor.
